# ubiquitin carboxyl-terminal hydrolase 1
KEGG ortholog K11870
Symbol: UBP1
EC: 3.4.19.12

[Functional classification]
  KEGG Orthology (KO) > Brite Hierarchies > Protein families: metabolism > Peptidases and inhibitors
  KEGG Orthology (KO) > Brite Hierarchies > Protein families: genetic information processing > Ubiquitin system
  Enzymes > 3. Hydrolases > 3.4  Acting on peptide bonds (peptidases) > 3.4.19  Omega peptidases > 3.4.19.12  ubiquitinyl hydrolase 1
  Peptidases and inhibitors > Cysteine peptidases > Family C19: ubiquitin-specific protease family
  Ubiquitin system > Deubiquitinating enzyme (DUB) > Ubiquitin-specific proteases (UBPs) > UBP/USP

[Genes in model organisms]
  Saccharomyces cerevisiae (budding yeast): UBP1

[Cross-references]
  GO: 0004843

[References]
  Schmitz C et al. The deubiquitinating enzyme Ubp1 affects sorting of the ATP-binding cassette-transporter Ste6 in the endocytic pathway. Mol Biol Cell 16:1319-29 (2005) PMID:15635103
